Curated chemical-gene interactions, Comparative Toxicogenomics Database
Organism: Nucella lapillus

Interactions in context:
- the compound results in increased activity of [RAR protein binds to RXRA protein] (PMID 30639747)

Effects on cell and tissue processes:
- [the compound results in increased activity of [RAR protein binds to RXRA protein]] which results in increased negative regulation of DNA-templated transcription, in COS Cells (PMID 30639747)
- [the compound results in increased activity of RXRA protein] which results in increased positive regulation of DNA-templated transcription, in COS Cells (PMID 30639747)

Compound: HX 630 (MeSH C422175)
